Homoamino acid (cpd17455) in ModelSEED biochemistry

formula C3H6NO2R, charge 0; SMILES *CC([NH3+])C(=O)[O-]

KEGG C17266

Formed in:
- Amino acid + Aliphatic oxo acid <=> 2-Oxo acid + Homoamino acid (rxn14037, EC 2.6.1.-)
- Amino acid <=> Homoamino acid (rxn14113)